Pathway figure: Metabolic map of the pathway for the degradation of allantoin in Enterobacteriaceae
Paper: Genetic Analysis of a Chromosomal Region Containing Genes Required for Assimilation of Allantoin Nitrogen and Linked Glyoxylate Metabolism in Escherichia coli. Eva Cusa, et al. J Bacteriol. 1999 Dec;181(24):7479-7484. PMC94204, F1
